MNXR120959: 3-hydroxy-4-methyl-anthranilyl-[aryl-carrier protein] 5-monooxygenase

Reaction: NADH + O-[S-3-hydroxy-4-methylanthranilyl]serine residue + H(+) + O2 = O-[S-3,5-dihydroxy-4-methylanthranilyl]serine residue + NAD(+) + H2O
Mass and charge balanced.
Compounds:
- NADH (MNXM10; chebi:57945), C21H27N7O14P2, charge -2, SMILES NC(=O)C1=CN([C@@H]2O[C@H](COP(=O)([O-])OP(=O)([O-])OC[C@H]3O[C@@H](N4C=NC5=C4N=CN=C5N)[C@H](O)[C@@H]3O)[C@@H](O)[C@H]2O)C=CC1
- O-[S-3-hydroxy-4-methylanthranilyl]serine residue (MNXM163539; chebi:131912), C22H32N4O10PS*2, charge -1, SMILES [*]N[C@@H](COP(=O)([O-])OCC(C)(C)[C@@H](O)C(=O)NCCC(=O)NCCSC(=O)C1=C(N)C(O)=C(C)C=C1)C([*])=O
- H(+) (MNXM1; mnx:PROTON), H, charge 1, SMILES [H+]
- O2 (MNXM735438; chebi:15379), O2, charge 0, SMILES O=O
- O-[S-3,5-dihydroxy-4-methylanthranilyl]serine residue (MNXM163538; chebi:131913), C22H32N4O11PS*2, charge -1, SMILES [*]N[C@@H](COP(=O)([O-])OCC(C)(C)[C@@H](O)C(=O)NCCC(=O)NCCSC(=O)C1=C(N)C(O)=C(C)C(O)=C1)C([*])=O
- NAD(+) (MNXM8; chebi:57540), C21H26N7O14P2, charge -1, SMILES NC(=O)C1=CC=C[N+]([C@@H]2O[C@H](COP(=O)([O-])OP(=O)([O-])OC[C@H]3O[C@@H](N4C=NC5=C4N=CN=C5N)[C@H](O)[C@@H]3O)[C@@H](O)[C@H]2O)=C1
- H2O (WATER; mnx:WATER), H2O, charge 0, SMILES [H]O[H]
EC numbers: 1.14.13.223 (3-hydroxy-4-methyl-anthranilyl-[aryl-carrier protein] 5-monooxygenase)

The same reaction in each source database:
- MetaCyc RXN-17497: a 3-hydroxy-4-methyl-anthranilyl-[SibE aryl-carrier protein] + NADH + dioxygen + H+ => a 3,5-dihydroxy-4-methyl-anthranilyl-[SibE aryl-carrier protein] + NAD+ + H2O
